ADP-D-glycero-alpha-D-galacto-heptose (cpd47889) in ModelSEED biochemistry

formula C17H25N5O16P2, charge -2, mass 617.356; SMILES Nc1ncnc2c1ncn2[C@@H]1O[C@H](COP(=O)([O-])OP(=O)([O-])O[C@H]2O[C@H]([C@H](O)CO)[C@H](O)[C@H](O)[C@H]2O)[C@@H](O)[C@H]1O; InChIKey KMSFWBYFWSKGGR-VBSXVZLESA-L

Synonyms: C-6''-deamino-C-6''-hydroxy-ADP-destomic aldehyde

MetaCyc CPD-25595

Formed in:
- ATP + H+ + D-glycero-alpha-D-galacto-heptose 1-phosphate <=> PPi + ADP-D-glycero-alpha-D-galacto-heptose (rxn60494)
Consumed in:
- NADP + ADP-D-glycero-alpha-D-galacto-heptose <=> NADPH + H+ + ADP-6''-oxo-D-glycero-alpha-D-galacto-heptose (rxn59727)